The TBC1 Domain (TBC1) Family (TC 8.A.87)

Transporter Classification Database family. Class 8: Accessory Factors Involved in Transport; subclass 8.A: Auxiliary transport proteins. 10 transport systems.

8.A.87.1.1  AS160, TBC1 domain family member 4 of 1298 aas and 3 or 4 TMSs, one N-terminal and 3 C-terminal. It regulates energy utilization and promotes translocation of various transporters from an intracellular site to the plasma membrane. These include the glucose transporter, GLUT4, and several proteins involved in fatty acid transport (Mikłosz et al. 2016).
Example: AS160 of Homo sapiens
Protein: TBC1D4 (O60343) - TBC1 domain family member 4 - Homo sapiens (Human) - 3 TMS - Cytoplasm
Structures: 3QYB

8.A.87.1.2  Tbc domain protein of 745 aas and 2 or 3 TMSs
Example: Tcb domain protein of Sporothrix insectorum
Protein: OAA61750.1 - tbc domain protein - Sporothrix insectorum RCEF 264 - 2 TMS

8.A.87.1.3  TBC1 homologue of 1159 aas and 3 or 4 TMSs.
Example: TBC1 homologue of Takifugu rubripes (Japanese pufferfish) (Fugu rubripes)
Protein: H2RT55 - Uncharacterized protein - Takifugu rubripes (Japanese pufferfish)

8.A.87.1.4  TBC1D1 of 1168 aas and 3 or 4 TMSs as for TBC1D4 which is 50 % identical to TBC1D1 (Cartee 2015).
Example: TBC1D1 of Homo sapiens
Protein: TBC1D1 (Q86TI0) - TBC1 domain family member 1 - Homo sapiens (Human) - 3 TMS - Nucleus
Structures: 3QYE

8.A.87.1.5  Small G-protein signaling modulator, Sgsm3, (Cip85, Rutbc3) of 749 aas. Interacts with connexin 43 and probably regulates gap junctional permeability (Giepmans 2006).
Example: Cip85 of Homo sapiens
Protein: SGSM3 (Q96HU1) - Small G protein signaling modulator 3 - Homo sapiens (Human) - 3 TMS - Cytoplasm

8.A.87.1.6  NOV (CCN3, NOVH, IGFBP9) of 357 aas and 3 putative TMSs. Binds and may regulate Connexin 43, influencing gap junctional permeability (Giepmans 2006).
Example: NOV of Homo sapiens

8.A.87.1.47  CTGF (CON2, HCS24, IGFBP80) protein of 349 aas and 2 - 4 TMSs, N-terminal between residues 1 and 140. It regulates mineralization in human mature chondrocyte by controlling Pit-1 (Xiao et al. 2024). It mediates heparin- and divalent cation-dependent cell adhesion in many cell types including fibroblasts, myofibroblasts, endothelial and epithelial cells (Nakanishi et al. 2000).
Example: CTGF of Homo sapiens

8.A.87.2.1  TBC1 domain family member 5 of 795 aas and 2 or 3 putative TMSs. It may act as a GTPase-activating protein (GAP) for Rab family proteins and can displace RAB7A and the retromer CSC subcomplex from the endosomal membrane to the cytosol (Seaman et al. 2009; Harbour et al. 2010). Required for retrograde transport of cargo proteins from endosomes to the trans-Golgi network and for regulation of autophagy (Popovic et al. 2012). It may act as a molecular switch between endosomal and autophagosomal transport and is involved in reprogramming vesicle trafficking upon autophagy induction (Popovic and Dikic 2014). Retromer and TBC1D5 maintain late endosomal RAB7 domains to enable amino acid-induced mTORC1 signaling (Kvainickas et al. 2019).
Example: TBC1D5 of Homo sapiens
Protein: TBC1D5 (Q92609) - TBC1 domain family member 5 - Homo sapiens (Human) - 1 TMS - Endosome membrane
Structures: 5GTU

8.A.87.2.20  
Substrates: protein

8.A.87.3.1  Numb protein of 556 aas and 3 TMSs in a 1 + 2 TMS arrangement. It is required for determination of cell fate during sensory organ formation in embryos (Uemura et al. 1989). It restricts developmental potential and promotes maturation of intermediary neuronal progenitor cells, probably acting as an antagonist of Notch signaling (Janssens et al. 2014, Li et al. 2017). Increased phosphatidic acid derived from Phospholipase D action leads to defects in binary cell-fate decisions that are compatible with ectopic Notch activation in precursor cells. Null mutants of numb or the alpha-subunit of Adaptor Protein complex-2 enhances dominantly this phenotype (Medina-Yáñez et al. 2020).
Example: Numb of Drosophila melanogaster (Fruit fly)
Protein: numb (P16554) - Protein numb - Drosophila melanogaster (Fruit fly) - Nucleus